HROB (Homo sapiens): relations recorded in Comparative Toxicogenomics Database

HROB is affected by Arsenic [PMID 32525701]; FR900359 [PMID 37730182]; N(alpha)-methyl-L-tryptophan [PMID 31054353]; N-methyl-4-phenylpyridinium [PMID 24810058]; acrylamide [PMID 32763439]; aflatoxin B1 [PMID 22100608]; all-trans-retinoic acid [PMID 33167477]; aristolochic acid A [PMID 33212167]; benzo[a]pyrene [PMID 27901495, 32234424]; bisphenol A [PMID 25181051, 27685785, 29275510, 32145629, 36232920]; calcitriol [PMID 21592394]; cannabidiol [PMID 27918106]; cisplatin [PMID 27392435]; copper(II) sulfate [PMID 19549813]; doxorubicin [PMID 29803840]; methyl methanesulfonate [PMID 23649840]; paracetamol [PMID 22230336, 29067470, 33387578]; potassium chromate [PMID 22714537]; sunitinib [PMID 31533062]; testosterone [PMID 21592394].